IAA-Glu-N-Glc (cpd25737) in ModelSEED biochemistry

formula C21H24N2O10, charge -2, mass 466.0; SMILES O=C([O-])CC[C@H](NC(=O)Cc1cn([C@@H]2O[C@H](CO)[C@@H](O)[C@H](O)[C@H]2O)c2ccccc12)C(=O)[O-]; InChIKey PPKYVFHFFAMMLR-NDXMBDNFSA-L

Synonyms: IAA-glutamate-N-beta-D-glucose; IAA-glutamic acid-N-beta-D-glucose; N-(beta-D-glucosyl)-(indol-3-yl)acetyl-L-glutamate; indole-3-acetyl-glumatic acid-N-beta-glucose; indole-3-acetyl-glutamate-N-beta-D-glucose

MetaCyc CPD-9573

Formed in:
- Glucosylated-Glucose-Acceptors + IAA-Glu <=> IAA-Glu-N-Glc + Non-Glucosylated-Glucose-Acceptors (rxn25353, EC 2.4.1.-)
- Glucosylated-Glucose-Acceptors + IAA-Glu <=> IAA-Glu-N-Glc (rxn40794)
Consumed in:
- H2O + IAA-Glu-N-Glc <=> L-Glutamate + IAA-N-Glc (rxn25356, EC 3.5.1.-)